RGCs damage in glaucoma were ameliorated via Gut microbiota-IAA-eye signaling pathway
Gut microbiota-derived indoleacetic acid attenuates neuroinflammation and neurodegeneration in glaucoma through ahr/rage pathway. Ning Wang, et al. J Neuroinflammation. 2025;22(NA). PMC12243265, F9

RGCs damage in glaucoma were ameliorated via Gut microbiota-IAA-eye signaling pathway. Dysbiosis of tryptophan metabolism-related microbiota B. fragili leads to low level of its metabolite IAA in glaucoma. By in vivo and in vitro experiment we demonstrated supplement of B.fragilis or IAA could activate AhR and inhibit RAGE/NFκB to suppress retinal neuroinflammation and neurotoxicity, and ultimately relieved the progression of RGCs loss

Possible Homo sapiens genes, matched automatically to the figure's text: MB, AHR, IL1B, IL6
